Coenzyme A biosynthesis in Bos taurus (Bovine)

Class: Cofactor biosynthesis

Sub-pathway: CoA from (R)-pantothenate
Step 1 of 5: Pantothenate kinase 3, gene PANK3, UniProt Q08DA5, EC 2.7.1.33
  (R)-pantothenate + ATP = (R)-4'-phosphopantothenate + ADP + H(+) [RHEA:16373]
  Regulation: Subject to allosteric regulation, exists in two distinct conformational states, a catalytically incompetent (or open) conformation stabilized by the binding of acetyl(acyl)-CoA, and a catalytically competent (or closed) conformation stabilized by ATP-binding. Inhibited by acetyl-CoA and its thioesters which act as allosteric inhibitors and compete with the ATP-binding site.
  Location: Cytoplasm
  Evidence for the pathway: by similarity
